Fatty acid biosynthesis in Desulfosudis oleivorans (strain DSM 6200 / JCM 39069 / Hxd3) (Desulfococcus oleovorans)

Class: Lipid metabolism

Member: Acyl carrier protein, gene acpP (Dole_2083), UniProt A8ZTV4
  Location: Cytoplasm
  Function: Carrier of the growing fatty acid chain in fatty acid biosynthesis.
  Evidence for the pathway: by sequence model
